Reaction: 5-chlorocarbonyl-4-hydroxy-penta-2,4-dienate + H2O = Maleylacetate + 2 H(+) + chloride
Mass and charge balanced.

The same reaction in each source database:
- ModelSEED: H2O + 5-chlorocarbonyl-4-hydroxy-penta-2,4-dienate = 2 H+ + Cl- + Maleylacetate

Names: RXN-10077.c

Source identifiers: ModelSEED rxn20842
MetaNetX MNXR196545
